Organism: Homo sapiens
Source: scConnect, family

Members (5):
1. SSTR1, SSTR2, SSTR3, SSTR4, SSTR5

Category: Somatostatin receptors